A human gene variant entry

Variations:
  mutations; OmimVar: 176930

Networks:
  Coagulation cascade (nt06514)

Diseases:
  Inherited thrombophilia (H00223)
  Congenital prothrombin deficiency (H01254)

The variant described above: F2 mutation
KEGG variant 2147v2, Homo sapiens
Type: Loss of function
Gene: F2  coagulation factor II, thrombin

References:
  Dautaj A et al. Hereditary thrombophilia. Acta Biomed 90:44-46 (2019) doi:10.23750/abm.v90i10-S.8758
  Zhang Y et al. The genetics of venous thromboembolism: a systematic review of thrombophilia families. J Thromb Thrombolysis 51:359-369 (2021) doi:10.1007/s11239-020-02203-7
